A drug

Properties
Formula: (C13H21NO3)2. H2SO4
Exact mass: 576.2717
Mol weight: 576.70

Efficacy
Bronchodilator, beta2-Adrenergic receptor agonist

Targets
ADRB2

Pathways of the targets
Calcium signaling pathway (hsa04020)
cAMP signaling pathway (hsa04024)
Neuroactive ligand-receptor interaction (hsa04080)

Class
Cardiovascular agent
DG01456  Adrenergic receptor agonist
DG01455  beta-Adrenergic receptor agonist
DG01452  beta2-Adrenergic receptor agonist

The drug described above: Albuterol sulfate (USP)
KEGG drug D00683
Also called: Salbutamol sulfate (JP19); Accuneb (TN); Proventil (TN); Ventolin (TN)

Products
ALBUTEROL (Amneal Pharmaceuticals NY LLC), ALBUTEROL (Aurobindo Pharma Limited), ALBUTEROL (Bryant Ranch Prepack), ALBUTEROL (Cipla USA), ALBUTEROL (Mylan Pharmaceuticals), ALBUTEROL (Proficient Rx LP), ALBUTEROL (Rising Pharma Holdings), ALBUTEROL (Zydus Lifesciences Limited), ALBUTEROL (Zydus Pharmaceuticals USA), ALBUTEROL SULATE (NuCare Pharmaceuticals), ALBUTEROL SULATE (REMEDYREPACK), ALBUTEROL SULFATE (A-S Medication Solutions), ALBUTEROL SULFATE (A-S Medication Solutions), ALBUTEROL SULFATE (A-S Medication Solutions), ALBUTEROL SULFATE (A-S Medication Solutions), ALBUTEROL SULFATE (A-S Medication Solutions), ALBUTEROL SULFATE (ASCLEMED USA), ALBUTEROL SULFATE (Advanced Rx Pharmacy of Tennessee), ALBUTEROL SULFATE (Advanced Rx of Tennessee), ALBUTEROL SULFATE (American Health Packaging), ALBUTEROL SULFATE (American Health Packaging), ALBUTEROL SULFATE (American Health Packaging), ALBUTEROL SULFATE (Armstrong Pharmaceuticals), ALBUTEROL SULFATE (Asclemed USA), ALBUTEROL SULFATE (Asclemed USA), ALBUTEROL SULFATE (Asclemed USA), ALBUTEROL SULFATE (Asclemed USA), ALBUTEROL SULFATE (Aurobindo Pharma Limited), ALBUTEROL SULFATE (Aurobindo Pharma Limited), ALBUTEROL SULFATE (Bryant Ranch Prepack), ALBUTEROL SULFATE (Bryant Ranch Prepack), ALBUTEROL SULFATE (Cardinal Health 107), ALBUTEROL SULFATE (Cardinal Health 107), ALBUTEROL SULFATE (Chartwell Governmental & Specialty RX), ALBUTEROL SULFATE (Chartwell RX), ALBUTEROL SULFATE (Chartwell RX), ALBUTEROL SULFATE (Chartwell RX), ALBUTEROL SULFATE (Chartwell RX), ALBUTEROL SULFATE (Chartwell RX), ALBUTEROL SULFATE (Cipla USA), ALBUTEROL SULFATE (Exelan Pharmaceuticals), ALBUTEROL SULFATE (Golden State Medical Supply), ALBUTEROL SULFATE (HAWAII REPACK), ALBUTEROL SULFATE (HF Acquisition Co LLC), ALBUTEROL SULFATE (HF Acquisition Co LLC), ALBUTEROL SULFATE (Hikma Pharmaceuticals USA), ALBUTEROL SULFATE (Ingenus Pharmaceuticals), ALBUTEROL SULFATE (Luoxin Aurovitas Pharma (Chengdu)), ALBUTEROL SULFATE (Luoxin Aurovitas Pharma (Chengdu)), ALBUTEROL SULFATE (Lupin Pharmaceuticals), ALBUTEROL SULFATE (Medical Purchasing Solutions), ALBUTEROL SULFATE (Mylan Pharmaceuticals), ALBUTEROL SULFATE (Nephron Pharmaceuticals Corporation), ALBUTEROL SULFATE (Nephron Pharmaceuticals Corporation), ALBUTEROL SULFATE (Nephron Pharmaceuticals Corporation), ALBUTEROL SULFATE (NuCare Pharmaceuticals), ALBUTEROL SULFATE (NuCare Pharmaceuticals), ALBUTEROL SULFATE (NuCare Pharmaceuticals), ALBUTEROL SULFATE (NuCare Pharmaceuticals), ALBUTEROL SULFATE (NuCare Pharmaceuticals), ALBUTEROL SULFATE (NuCare Pharmaceuticals), ALBUTEROL SULFATE (Padagis Israel Pharmaceuticals), ALBUTEROL SULFATE (Prasco Laboratories), ALBUTEROL SULFATE (Preferred Pharmaceuticals), ALBUTEROL SULFATE (Preferred Pharmaceuticals), ALBUTEROL SULFATE (Preferred Pharmaceuticals), ALBUTEROL SULFATE (Preferred Pharmaceuticals), ALBUTEROL SULFATE (Preferred Pharmaceuticals), ALBUTEROL SULFATE (Preferred Pharmaceuticals), ALBUTEROL SULFATE (Preferred Pharmaceuticals), ALBUTEROL SULFATE (Preferred Pharmaceuticals), ALBUTEROL SULFATE (Proficient Rx LP), ALBUTEROL SULFATE (Proficient Rx LP), ALBUTEROL SULFATE (Proficient Rx LP), ALBUTEROL SULFATE (Proficient Rx LP), ALBUTEROL SULFATE (Proficient Rx LP), ALBUTEROL SULFATE (Proficient Rx LP), ALBUTEROL SULFATE (QUAGEN PHARMACEUTICALS LLC), ALBUTEROL SULFATE (REMEDYREPACK), ALBUTEROL SULFATE (REMEDYREPACK), ALBUTEROL SULFATE (REMEDYREPACK), ALBUTEROL SULFATE (REMEDYREPACK), ALBUTEROL SULFATE (REMEDYREPACK), ALBUTEROL SULFATE (Rising Pharma Holdings), ALBUTEROL SULFATE (Rising Pharma Holdings), ALBUTEROL SULFATE (Rising Pharma Holdings), ALBUTEROL SULFATE (Ritedose Pharmaceuticals), ALBUTEROL SULFATE (Sandoz), ALBUTEROL SULFATE (Sportpharm LLC), ALBUTEROL SULFATE (Sportpharm LLC), ALBUTEROL SULFATE (Sportpharm LLC), ALBUTEROL SULFATE (Sportpharm LLC), ALBUTEROL SULFATE (Sun Pharmaceutical Industries), ALBUTEROL SULFATE (Sun Pharmaceutical Industries), ALBUTEROL SULFATE (Teva Pharmaceuticals USA), ALBUTEROL SULFATE HFA (A-S Medication Solutions), ALBUTEROL SULFATE INHALATION (Amneal Pharmaceuticals NY LLC), ALBUTEROL SULFATE INHALATION SOLUTION (Ritedose Pharmaceuticals), ALBUTEROL SULFATE INHALATION SOLUTION, 0.5% (Ritedose Pharmaceuticals)

Classification
Anatomical Therapeutic Chemical (ATC) classification > R RESPIRATORY SYSTEM > R03 DRUGS FOR OBSTRUCTIVE AIRWAY DISEASES > R03A ADRENERGICS, INHALANTS > R03AC Selective beta-2-adrenoreceptor agonists > R03AC02 Salbutamol
Anatomical Therapeutic Chemical (ATC) classification > R RESPIRATORY SYSTEM > R03 DRUGS FOR OBSTRUCTIVE AIRWAY DISEASES > R03C ADRENERGICS FOR SYSTEMIC USE > R03CC Selective beta-2-adrenoreceptor agonists > R03CC02 Salbutamol
USP drug classification > Respiratory Tract/Pulmonary Agents > Bronchodilators, Sympathomimetic > Albuterol
Therapeutic category of drugs in Japan > 2  Agents affecting individual organs > 22  Respiratory organ agents > 225  Bronchodilators > 2254  Salbutamols
Drug groups > Cardiovascular agent > DG01456  Adrenergic receptor agonist > DG01455  beta-Adrenergic receptor agonist > DG01452  beta2-Adrenergic receptor agonist > DG01045  Albuterol
Target-based classification of drugs > G Protein-coupled receptors > Rhodopsin family > Adrenaline > ADRB2
Drugs listed in the Japanese Pharmacopoeia > Chemicals

Comment
Phenethylamine derivative
Treatment or prevention of bronchospasm
Therapeutic category: 2254
ATC code: R03AC02 R03CC02
Chemical structure group: DG01045
Product (DG01045): D00683<JP/US>
Product (mixture): D10256<US> D12757<US>

Cross-references
CAS: 51022-70-9
PubChem: 7847749
ChEBI: 2550
LigandBox: D00683
J-GLOBAL: J268.936G
